Pmfbp1, Cntln, Sun5 mouse PMID:34389728
Organism: Mus musculus
Type: Gene Ontology causal activity model
Gene products: Cntln, Pmfbp1, Sun5

Activities:
1. activity of Cntln [PMID 34389728]
   is causally upstream of or within spermatogenesis [PMID 34389728]

2. activity of Cntln [PMID 34389728]
   is causally upstream of or within single fertilization [PMID 34389728]

3. activity of Sun5 [PMID 34389728]
   occurs in: sperm head-tail coupling apparatus [PMID 34389728]

4. activity of Pmfbp1 [PMID 34389728]
   is causally upstream of or within spermatogenesis [PMID 34389728]

5. activity of Pmfbp1 [PMID 34389728]
   occurs in: sperm head-tail coupling apparatus [PMID 34389728]

6. activity of Sun5 [PMID 34389728]
   is causally upstream of or within spermatogenesis [PMID 34389728]

7. activity of Cntln [PMID 34389728]
   is causally upstream of or within intracellular protein localization [PMID 34389728]

8. activity of Pmfbp1 [PMID 34389728]
   is causally upstream of or within intracellular protein localization [PMID 34389728]

9. activity of Cntln [PMID 34389728]
   is causally upstream of or within protein-containing complex assembly [PMID 34389728]

10. activity of Pmfbp1 [PMID 34389728]
   is causally upstream of or within protein-containing complex assembly [PMID 34389728]

11. activity of Sun5 [PMID 34389728]
   is causally upstream of or within protein-containing complex assembly [PMID 34389728]

12. activity of Cntln [PMID 34389728]
   occurs in: sperm head-tail coupling apparatus [PMID 34389728]

13. protein binding, enabled by Cntln [PMID 34389728]

14. protein binding, enabled by Sun5 [PMID 34389728]

15. activity of Pmfbp1 [PMID 34389728]